Organism: Homo sapiens

Steps in order, forming a cycle whose starting point here is arbitrary:

1. TUFM:GTP:aminoacyl-tRNA binds 55S ribosome:mRNA:fMet-tRNA
Inputs: TUFM:GTP:aminoacyl-tRNA [mitochondrial matrix] + 55S ribosome:mRNA:fMet-tRNA [mitochondrial inner membrane]
Outputs: 55S ribosome:mRNA:fMet-tRNA:aminoacyl-tRNA:TUFM:GTP [mitochondrial inner membrane]
As inferred from bovine homologs, the ternary complex containing TUFM:GTP (EF-Tu:GTP) and aminoacyl-tRNA enters the A-site of the 55S ribosome (reviewed in Christian and Spremulli 2012).
Where:
  TUFM:GTP:aminoacyl-tRNA = complex of aminoacyl-tRNA, TUFM:GTP
  aminoacyl-tRNA = any of Ala-tRNA(Ala), Arg-tRNA(Arg), Asn-tRNA(Asn), Asp-tRNA(Asp), Cys-tRNA(Cys), Gln-tRNA(Gln), Glu-tRNA(Glu), Gly-tRNA(Gly), His-tRNA(His), Ile-tRNA(Ile), Leu-tRNA(Leu), Lys-tRNA(Lys), Met-tRNA(Met), Phe-tRNA(Phe), Pro-tRNA(Pro), Ser-tRNA(Ser), Thr-tRNA(Thr), Trp-tRNA(Trp), Tyr-tRNA(Tyr), Val-tRNA(Val)
  TUFM:GTP = complex of TUFM, GTP
  55S ribosome:mRNA:fMet-tRNA = complex of fMet-tRNA(fMet), Polyadenylated mitochondrial mRNA, 55S ribosome
  Polyadenylated mitochondrial mRNA = any of poly(A)-MT-ATP6 mRNA, poly(A)-MT-ATP8 mRNA, poly(A)-MT-CO1 mRNA, poly(A)-MT-CO2 mRNA, poly(A)-MT-CO3 mRNA, poly(A)-MT-CYB mRNA, poly(A)-MT-ND1 mRNA, poly(A)-MT-ND2 mRNA, poly(A)-MT-ND3 mRNA, poly(A)-MT-ND4 mRNA, poly(A)-MT-ND4L mRNA, poly(A)-MT-ND5 mRNA, poly(A)-MT-ND6 mRNA
  poly(A)-MT-ATP6 mRNA: with polyadenosine monophosphate [mitochondrial matrix] at 681
  poly(A)-MT-ATP8 mRNA: with polyadenosine monophosphate [mitochondrial matrix] at 207
  poly(A)-MT-CO1 mRNA: with polyadenosine monophosphate [mitochondrial matrix] at 1542
  poly(A)-MT-CO2 mRNA: with polyadenosine monophosphate [mitochondrial matrix] at 684
  poly(A)-MT-CO3 mRNA: with polyadenosine monophosphate [mitochondrial matrix] at 784
  poly(A)-MT-CYB mRNA: with polyadenosine monophosphate [mitochondrial matrix] at 1141
  poly(A)-MT-ND1 mRNA: with polyadenosine monophosphate [mitochondrial matrix] at 956
  poly(A)-MT-ND2 mRNA: with polyadenosine monophosphate [mitochondrial matrix] at 1042
  poly(A)-MT-ND3 mRNA: with polyadenosine monophosphate [mitochondrial matrix] at 346
  poly(A)-MT-ND4 mRNA: with polyadenosine monophosphate [mitochondrial matrix] at 1378
  poly(A)-MT-ND4L mRNA: with polyadenosine monophosphate [mitochondrial matrix] at 297
  poly(A)-MT-ND5 mRNA: with polyadenosine monophosphate [mitochondrial matrix] at 1812
  poly(A)-MT-ND6 mRNA: with polyadenosine monophosphate [mitochondrial matrix] at 525
  55S ribosome = complex of 39S ribosomal subunit, 28S ribosomal subunit
  39S ribosomal subunit = complex of MRPL55, MRPL54, MRPL48, MRPL52, MRPL1, MRPL14, MRPL32(1-188), MT-TV (RNA), MRPL27, MRPL28, 2 OXA1L, MRPL49, MRPL57, MRPL53, MRPL44, MRPL12, MRPL24, MRPL2, MRPL34, MRPL11, MRPL17, MRPL18, Mitochondrial 16S rRNA (MT-RNR2), MRPL41, MRPL20, MRPL33, MRPL10, MRPL3, MRPL23, MRPL4, MRPL9, MRPL36, MRPL40, MRPL30, MRPL42, MRPL47, MRPL46, MRPL16, MRPL22, MRPL13, MRPL37, ICT1 (MRPL58), MRPL15, MRPL51, MRPL39, MRPL43, MRPL50, MRPL19, MRPL35, MRPL45, GADD45GIP1, MRPL38, MRPL21
  28S ribosomal subunit = complex of MRPS26, MRPS22, DAP3, CHCHD1, MRPS23, MRPS36 (KGD4), MRPS33, MRPS6, MRPS11, MRPS28, MRPS2, PTCD3, MRPS17, MRPS18A,B,C, MRPS35, MRPS15, MRPS5, MRPS31, MRPS34, MRPS16, ERAL1, MRPS30, MRPS12, Mitochondrial 12S rRNA (MT-RNR1), MRPS14, MRPS9, MRPS27, MRPS7, MRPS21, AURKAIP1, MRPS24, MRPS10, MRPS25
  MRPS18A,B,C = any of MRPS18A, MRPS18B, MRPS18C
  55S ribosome:mRNA:fMet-tRNA:aminoacyl-tRNA:TUFM:GTP = complex of TUFM:GTP:aminoacyl-tRNA, 55S ribosome:mRNA:fMet-tRNA
References, PMID: 22172991
Follows, from another pathway: 39S subunit binds 28S subunit:mRNA:fMet-tRNA
Next: step 2

2. TUFM hydrolyzes GTP and TUFM:GDP dissociates from 55S ribosome
Inputs: 55S ribosome:mRNA:fMet-tRNA:aminoacyl-tRNA:TUFM:GTP [mitochondrial inner membrane]
Outputs: TUFM:GDP [mitochondrial matrix] + 55S ribosome:mRNA:fMet-tRNA:aminoacyl-tRNA [mitochondrial inner membrane] + Pi [mitochondrial matrix]
Catalyst: 55S ribosome:mRNA:fMet-tRNA:aminoacyl-tRNA:TUFM:GTP [mitochondrial inner membrane], GTPase activity (active unit: TUFM) (EC 3.6.5.-)
As inferred from bovine homologs, interaction of the cognate aminoacyl-tRNA in the A-site with the codon in the mRNA causes TUFM (EF-Tu) to hydrolyze GTP. TUFM:GDP then dissociates from the ribosome.
Where:
  TUFM:GDP = complex of GDP, TUFM
  55S ribosome:mRNA:fMet-tRNA:aminoacyl-tRNA = complex of fMet-tRNA(fMet), Polyadenylated mitochondrial mRNA, aminoacyl-tRNA, 55S ribosome
Next: step 6, step 3

3. TSFM binds TUFM displacing GDP
Inputs: TUFM:GDP + TSFM
Outputs: TUFM:TSFM + GDP
Location: mitochondrial matrix
As inferred from bovine homologs, TSFM (EF-Ts, EF-TsMt) acts as a guanine nucleotide exchange factor to regenerate TUFM:GTP (EF-Tu:GTP) from TUFM:GDP. In the first step of the process TSFM binds TUFM:GDP and displaces GDP, yielding a TSFM:TUFM complex and GDP.
Where:
  TUFM:TSFM = complex of TUFM, TSFM
Next: step 4

4. TUFM binds GTP displacing TSFM
Inputs: TUFM:TSFM + GTP
Outputs: TUFM:GTP + TSFM
Location: mitochondrial matrix
As inferred from bovine homologs, TSFM (EF-Ts, EF-TsMt) acts as a guanine nucleotide exchange factor for TUFM (EF-Tu). In the second step of the process TUFM in the TUFM:TSFM complex binds GTP and TSFM is released, yielding TUFM:GTP and TSFM.
Next: step 5

5. TUFM:GTP binds aminoacyl-tRNA
Inputs: aminoacyl-tRNA + TUFM:GTP
Outputs: TUFM:GTP:aminoacyl-tRNA
Location: mitochondrial matrix
As inferred from bovine homologs, TUFM:GTP (EF-Tu:GTP) binds an aminoacyl-tRNA to form the ternary complex.
References, PMID: 19524667
Next: step 1

6. Peptide transfer from P-site to A-site (peptide bond formation)
Inputs: 55S ribosome:mRNA:fMet-tRNA:aminoacyl-tRNA
Outputs: 55S ribosome:mRNA:tRNA:peptidyl-tRNA at A-site
Location: mitochondrial inner membrane
As inferred from bovine homologs, the ribosome catalyzes formation of a peptide bond between the aminoacyl group of the aminoacyl-tRNA at the A-site and the peptidyl-tRNA at the P-site. The result is a polypeptide, longer by one amino acid, attached to the tRNA at the A-site by an ester bond. A deacylated tRNA remains at the P-site. 55S ribosomes associate with the inner mitochondrial membrane and the translation products are cotranslationally inserted into the inner membrane.
Where:
  55S ribosome:mRNA:tRNA:peptidyl-tRNA at A-site = complex of fMet-tRNA(fMet), Polyadenylated mitochondrial mRNA, 55S ribosome, peptidyl-tRNA with elongated peptide
Next: step 7

7. 55S ribosome with peptidyl-tRNA in A site binds GFM1:GTP
Inputs: 55S ribosome:mRNA:tRNA:peptidyl-tRNA at A-site [mitochondrial inner membrane] + GFM1:GTP [mitochondrial matrix]
Outputs: 55S ribosome:mRNA:tRNA:peptidyl-tRNA:GFM1:GTP [mitochondrial inner membrane]
GFMT1:GTP (EF-G1mt:GTP) binds ribosomes possessing a peptidyl-tRNA at the A site and an empty P site (Bhargava et al. 2004, Tsuboi et al. 2009, inferred from bovine homologs in Chung and Spremulli 1990).
Where:
  GFM1:GTP = complex of GFM1, GTP
  55S ribosome:mRNA:tRNA:peptidyl-tRNA:GFM1:GTP = complex of fMet-tRNA(fMet), Polyadenylated mitochondrial mRNA, 55S ribosome, peptidyl-tRNA with elongated peptide, GFM1:GTP
References, PMID: 2250005, 19716793, 15358359
Next: step 8

8. Translocation of peptidyl-tRNA from A-site to P-site (and translocation of 55S ribosome by 3 bases along mRNA)
Inputs: 55S ribosome:mRNA:tRNA:peptidyl-tRNA:GFM1:GTP [mitochondrial inner membrane]
Outputs: 55S ribosome:mRNA:peptidyl-tRNA at P-site [mitochondrial inner membrane] + Pi [mitochondrial matrix] + GFM1:GDP [mitochondrial matrix] + tRNA(Met) [mitochondrial matrix]
Catalyst: 55S ribosome:mRNA:tRNA:peptidyl-tRNA:GFM1:GTP [mitochondrial inner membrane], GTPase activity (active unit: GFM1) (EC 3.6.5.-)
GFM1 (EF-Gmt, EF-G1mt) of the GFM1:GTP complex hydrolyzes GTP, yielding GFM1:GDP (Tsuboi et al. 2009). The hydrolysis of GTP drives translocation of the peptidyl-tRNA from the A-site to the P-site with consequent ejection of the deacylated tRNA from the P-site and translocation of the ribosome in the 3' direction along the mRNA (Bhargava et al. 2004, Tsuboi et al. 2009, inferred from bovine homologs in Chung and Spremulli 1990).
Where:
  55S ribosome:mRNA:peptidyl-tRNA at P-site = complex of Polyadenylated mitochondrial mRNA, 55S ribosome, peptidyl-tRNA with elongated peptide
  GFM1:GDP = complex of GDP, GFM1
References, PMID: 19716793, 15358359
Leads on, in another pathway, to: Stalled 55S mitochondrial ribosome is dissociated to yield 28S subunit and 39S subunit:mRNA:peptidyl-tRNA:tRNA; 55S mitochondrial ribosome:non-stop mRNA binds ICT1 (MRPL58); MTRF1L (MTRF1a) or ICT1 binds stop codon in 55S ribosome:mRNA:peptidyl-tRNA; MTRF1 and GTP bind 55S ribosome:MT-CO1,MT-ND6 mRNA:peptidyl-tRNA at P-site:tRNA at E-site

Genes (104): AURKAIP1, CHCHD1, DAP3, ERAL1, GADD45GIP1, GFM1, KGD4, MRPL1, MRPL10, MRPL11, MRPL12, MRPL13, MRPL14, MRPL15, MRPL16, MRPL17, MRPL18, MRPL19, MRPL2, MRPL20, MRPL21, MRPL22, MRPL23, MRPL24, MRPL27, MRPL28, MRPL3, MRPL30, MRPL32, MRPL33, MRPL34, MRPL35, MRPL36, MRPL37, MRPL38, MRPL39, MRPL4, MRPL40, MRPL41, MRPL42, MRPL43, MRPL44, MRPL45, MRPL46, MRPL47, MRPL48, MRPL49, MRPL50, MRPL51, MRPL52, MRPL53, MRPL54, MRPL55, MRPL57, MRPL58, MRPL9, MRPS10, MRPS11, MRPS12, MRPS14, MRPS15, MRPS16, MRPS17, MRPS18A, MRPS18B, MRPS18C, MRPS2, MRPS21, MRPS22, MRPS23, MRPS24, MRPS25, MRPS26, MRPS27, MRPS28, MRPS30, MRPS31, MRPS33, MRPS34, MRPS35, MRPS5, MRPS6, MRPS7, MRPS9, MT-ATP6, MT-ATP8, MT-CO1, MT-CO2, MT-CO3, MT-CYB, MT-ND1, MT-ND2, MT-ND3, MT-ND4, MT-ND4L, MT-ND5, MT-ND6, MT-RNR1, MT-RNR2, MT-TV, OXA1L, PTCD3, TSFM, TUFM

Name of the pathway: Mitochondrial translation elongation
Reactome R-HSA-5389840; GO: mitochondrial translational elongation (GO:0070125)

Parent pathway: Mitochondrial translation

Translation elongation proceeds by cycles of aminoacyl-tRNAs binding, peptide bond formation, and displacement of deacylated tRNAs (reviewed in Christian and Spremulli 2012). In each cycle an aminoacyl-tRNA in a complex with TUFM:GTP (EF-Tu:GTP) binds a cognate codon at the A-site of the ribosome, GTP is hydrolyzed, and TUFM:GDP dissociates. The elongating polypeptide bonded to the tRNA at the P-site is transferred to the aminoacyl group at the A-site by peptide bond formation, leaving a deacylated tRNA at the P-site and the elongating polypeptide attached to the tRNA at the A-site. GFM1:GTP (EF-Gmt:GTP) binds, GTP is hydrolyzed, GFM1:GDP dissociates, and the ribosome translocates 3 nucleotides in the 3' direction, relocating the peptidyl-tRNA to the P-site and allowing another cycle to begin. Mitochondrial ribosomes associate with the inner membrane and polypeptides are co-translationally inserted into the membrane (reviewed in Ott and Herrmann 2010, Agrawal and Sharma 2012). TUFM:GDP is regenerated to TUFM:GTP by the guanine nucleotide exchange factor TSFM (EF-Ts, EF-TsMt).
References, PMID: 19962410, 22172991, 22959417